MALT1
Organism: Homo sapiens

Complexes listed under this subunit:
FYB-CARMA1-BCL-10-MALT1 complex: FYB1, BCL10, CARD11, MALT1 [CORUM, Compleat; PMID 17478723]
BCL10-MALT1 complex: BCL10 x22, MALT1 x22 [CORUM, Compleat, PDB, hu.MAP3; PMID 15125833; PDB:8czo, PDB:6gk2]
CBM complex: BCL10, CARD10, MALT1 [Compleat, ComplexPortal; PMID 30467369, 35432375, 35981904, 14755292, 15125833; PDB:6GK2, PDB:8CZO]
CARD-BCL10-MALT1 complex, CARD9 variant: BCL10, CARD9, MALT1 [ComplexPortal; PMID 30467369, 35432375, 14755292, 35981904; PDB:6GK2, PDB:8CZO]
CARD-BCL10-MALT1 complex, CARD14 variant: BCL10, CARD14, MALT1 [ComplexPortal; PMID 30467369, 27071417, 14755292, 35981904; PDB:6GK2, PDB:8CZO]
MALT1 homo-oligomer complex: MALT1 x2 [CORUM, PDB; PMID 15125833; PDB:6f7i, PDB:7a41, PDB:7ak0, PDB:3uoa, PDB:7paw, PDB:7pav, PDB:3uo8, PDB:3bfo]
CBM: BCL10, CARD11, MALT1 [CORUM, Compleat, ComplexPortal, SIGNOR, SPIKE; PMID 30467369, 35981904, 19118383, 14755292, 17478723; PDB:8CZO, PDB:6GK2]